Glycolysis in Protochlamydia amoebophila (strain UWE25)

Class: Carbohydrate degradation

Sub-pathway: D-glyceraldehyde 3-phosphate and glycerone phosphate from D-glucose
Step 2 of 4: Glucose-6-phosphate isomerase, gene pgi (pc0781), UniProt Q6MD44, EC 5.3.1.9
  alpha-D-glucose 6-phosphate = beta-D-fructose 6-phosphate [RHEA:11816]
  Location: Cytoplasm
  Function: Catalyzes the reversible isomerization of glucose-6-phosphate to fructose-6-phosphate.
  Evidence for the pathway: by sequence model

Sub-pathway: D-glyceraldehyde 3-phosphate from glycerone phosphate
Step 1 of 1: Triosephosphate isomerase, gene tpiA (pc0801), UniProt Q6MD24, EC 5.3.1.1
  D-glyceraldehyde 3-phosphate = dihydroxyacetone phosphate [RHEA:18585]
  Location: Cytoplasm
  Function: Involved in the gluconeogenesis. Catalyzes stereospecifically the conversion of dihydroxyacetone phosphate (DHAP) to D-glyceraldehyde-3-phosphate (G3P).
  Evidence for the pathway: by sequence model

Sub-pathway: pyruvate from D-glyceraldehyde 3-phosphate
Step 3 of 5: 2,3-bisphosphoglycerate-dependent phosphoglycerate mutase, gene gpmA (pc0161), UniProt Q6MEW4, EC 5.4.2.11
  (2R)-2-phosphoglycerate = (2R)-3-phosphoglycerate [RHEA:15901]
  Function: Catalyzes the interconversion of 2-phosphoglycerate and 3-phosphoglycerate.
  Evidence for the pathway: by sequence model
Step 4 of 5: Enolase, gene eno (pc0143), UniProt Q6MEY2, EC 4.2.1.11
  (2R)-2-phosphoglycerate = phosphoenolpyruvate + H2O [RHEA:10164]
  Cofactors: Mg(2+)
  Location: Cytoplasm. Secreted. Cell surface
  Function: Catalyzes the reversible conversion of 2-phosphoglycerate (2-PG) into phosphoenolpyruvate (PEP). It is essential for the degradation of carbohydrates via glycolysis.
  Evidence for the pathway: by sequence model
